Type: chemical
Organism: Homo sapiens

Targets:
- [this chemical] down-regulates AURKA by chemical inhibition. Other
- [this chemical] down-regulates AURKB by chemical inhibition. Other
- [this chemical] down-regulates AURKC by chemical inhibition. Other

Regulator: PHA-680632
Identifier: CID:11249084